Reaction: UDP-D-glucose <-> UDP-D-galactose (SABIO-RK)

Escherichia coli: UDP-glucose 4-epimerase (EC 5.1.3.2), galE (P09147), galT (P09148). Source: Preparation and characterization of a bifunctional fusion enzyme composed of UDP-galactose 4-epimerase and galactose-1-P uridylyltransferase (PMID 7873670).
  - UDP-D-galactose => UDP-D-glucose; recombinant; 27 °C; kcat 160 ± 20 s^-1, Km(UDP-D-galactose) 0.00014 ± 2e-05 M
Homo sapiens: UDP-glucose 4-epimerase (EC 5.1.3.2), GALE (Q14376). Source: Functional characterization of the K257R and G319E-hGALE alleles found in patients with ostensibly peripheral epimerase deficiency galactosemia (PMID 15639193).
  - UDP-D-galactose => UDP-D-glucose; cofactor NAD+; rate law Michaelis-Menten; recombinant; pH 8.7, 37 °C; Km(UDP-D-galactose) 0.00012 ± 4e-05 M, concentration(NAD+) 0.004 M, concentration(UDP-D-galactose) 0.0001 to 0.002 M
  - UDP-D-galactose => UDP-D-glucose; cofactor NAD+; concentration(UDP-D-galactose) 0.0001 to 0.002 M, concentration(NAD+) 0.004 M, Km(UDP-D-galactose) 0.00016 ± 6e-05 M
  - UDP-D-galactose => UDP-D-glucose; cofactor NAD+; concentration(UDP-D-galactose) 0.0001 to 0.002 M, concentration(NAD+) 0.004 M, Km(UDP-D-galactose) 0.00036 ± 0.00012 M
Homo sapiens: UDP-glucose 4-epimerase (EC 5.1.3.2), GALE (Q14376). Source: Characterization of two mutations associated with epimerase-deficiency galactosemia, by use of a yeast expression system for human UDP-galactose-4-epimerase (PMID 9326324).
  - UDP-D-galactose => UDP-D-glucose; cofactor NAD+; rate law Michaelis-Menten; recombinant; pH 8.7, 37 °C; concentration(UDP-D-galactose) 0 to 0.0004 M, Km(UDP-D-galactose) 0.00023 ± 6e-05 M, specific enz. activity 0.004417 ± 0.00135 mol s^-1 g^-1, concentration(NAD+) 0.004 M
  - UDP-D-galactose => UDP-D-glucose; cofactor NAD+; Km(UDP-D-galactose) 0.00033 ± 8e-05 M, specific enz. activity 0.004583 ± 0.001667 mol s^-1 g^-1, concentration(UDP-D-galactose) 0 to 0.0004 M, concentration(NAD+) 0.004 M
Hordeum vulgare: UDP-glucose 4-epimerase (EC 5.1.3.2), UGE1 (Q58IJ6). Source: Gene expression patterns and catalytic properties of UDP-D-glucose 4-epimerases from barley (Hordeum vulgare L.) (PMID 16266295).
  - UDP-D-galactose => UDP-D-glucose; rate law Michaelis-Menten; recombinant; pH 8, 25 °C; concentration(unknown compound) 0.00016 mg/ml, kcat/Km(UDP-D-galactose) 5.5e+08 ± 8e+07 M^-1 s^-1, concentration(UDP-D-galactose) 6e-06 to 0.00025 M, kcat 21 ± 3 s^-1, Km(UDP-D-galactose) 4e-05 ± 4e-06 M
  - UDP-D-glucose => UDP-D-galactose; rate law Michaelis-Menten; recombinant; pH 8, 25 °C; concentration(UDP-D-glucose) 6e-06 to 0.00025 M, concentration(unknown compound) 0.00016 mg/ml, kcat/Km(UDP-D-glucose) 2.2e+08 ± 3e+07 M^-1 s^-1, Km(UDP-D-glucose) 5.5e-05 ± 1e-06 M, kcat 11 ± 2 s^-1
  - UDP-D-galactose => UDP-D-glucose; inhibited by UDP; rate law Inhibition; recombinant; pH 8, 25 °C; concentration(unknown compound) 0.00016 mg/ml, concentration(UDP-D-galactose) 5e-05 M, concentration(UDP) 0 to 0.000125 M, Ki(UDP) 3.6e-05 M
  - UDP-D-galactose => UDP-D-glucose; inhibited by UMP; rate law Inhibition; recombinant; pH 8, 25 °C; concentration(UDP-D-galactose) 5e-05 M, concentration(UMP) 0 to 0.000125 M, Ki(UMP) 3.2e-05 M, concentration(unknown compound) 0.00016 mg/ml
  - UDP-D-galactose => UDP-D-glucose; Keq 0.3, concentration(Enzyme) 0.0048 mg/ml, concentration(UDP-D-galactose) 6e-06 to 0.00025 M
Pinus sylvestris: UDP-glucose 4-epimerase (EC 5.1.3.2). Source: Changes in enzymic activities of nucleoside diphosphate sugar interconversions during differentiation of cambium to xylem in pine and fir (PMID 192219).
  - UDP-D-galactose => UDP-D-glucose; tissue cambium; rate law Michaelis-Menten; pH 9, 30 °C; concentration(unknown compound) 0.45 mg/ml, concentration(UDP-D-galactose) 0.00027 to 0.005 M, Km(UDP-D-galactose) 0.00125 M
  - UDP-D-glucose => UDP-D-galactose; tissue cambium; rate law Michaelis-Menten; pH 9, 30 °C; Km(UDP-D-glucose) 0.00625 M, concentration(UDP-D-glucose) 0.00027 to 0.005 M, concentration(unknown compound) 0.3375 mg/ml
Populus canadensis: UDP-glucose 4-epimerase (EC 5.1.3.2). Source: Changes in enzymic activities of nucleoside diphosphate sugar interconversions during differentiation of cambium to xylem in sycamore and poplar (PMID 192218).
  - UDP-D-galactose => UDP-D-glucose; tissue cambium; rate law Michaelis-Menten; pH 9, 30 °C; concentration(unknown compound) 0.375 mg/ml, Km(UDP-D-galactose) 0.00077 M, concentration(UDP-D-galactose) 0.00027 to 0.005 M
  - UDP-D-glucose => UDP-D-galactose; tissue cambium; rate law Michaelis-Menten; pH 9, 30 °C; Km(UDP-D-glucose) 0.0025 M, concentration(unknown compound) 0.535 mg/ml, Keq 3.4, concentration(UDP-D-glucose) 0.00027 to 0.005 M